Possible Homo sapiens genes, matched automatically to the figure's text: ICAM1, VCAM1, HGF, CDH1, STAT3

Caption: Cisplatin-induced inflammation is mediated through multiple effectors including activation of NFkB, TNF-α, and PARP. NFkB is a focal point for downstream cell survival and proliferation signaling that involves IL-6 and IL-8 upregulation. Cisplatin also induces the MAPK/ERK pathway and EMT acquisition. The ERK signaling cascade is suggested as an upstream signal for TNF-α activation.Abbreviations: ADP-ribose, poly; COX-2, cyclooxygenase; EMT, epithelial–mesenchymal transition; ERK, mitogen-activated protein kinase; HGF, hepatocyte growth factor; HIF-α, hypoxia-inducible factor; ICAM-1, intercellular adhesion molecule; IL, interleukin; MAPK, mitogen-activated protein kinase; MMP, matrix metalloproteinase; NFκB, nuclear factor kappa B; PARP, polymerase; STAT-3, signal transducer and activator of transcription; TNF-α, tumor necrosis factor alpha; VCAM-1, vascular cell adhesion molecule; VEGF, vascular endothelial growth factor.
Paper: Chemotherapy-enhanced inflammation may lead to the failure of therapy and metastasis. Dinesh Vyas, et al. Onco Targets Ther. 2014;7:1015-1023. PMC4061164, F1
Pathway figure: Cisplatin-induced inflammation is mediated through multiple effectors including activation of NFkB, TNFA, and PARP
